# Cobalamin regulon

Organism: Silicibacter pomeroyi DSS-3
Source: RegPrecise 3
Regulator type: RNA regulatory element
Size: 11 genes in 3 operons
Method: comparative genomics reconstruction; positions are relative to the first gene's start codon

Regulated operons:
- cfrX-cobW-cobN-cobG-cbiC-cbiL-cbiH. Element: CGCATGTCCGCCCTG... at -292 (score 81.8). Genes: cfrX (SPO2861): Predicted metal-binding protein; cobW (SPO2862): CobW GTPase involved in cobalt insertion for B12 biosynthesis; cobN (SPO2863): CobN component of cobalt chelatase involved in B12 biosynthesis; cobG (SPO2864): Cobalamin biosynthesis protein CobG; cbiC (SPO2865): Cobalt-precorrin-8x methylmutase (EC 5.4.1.2); cbiL (SPO2866): Cobalt-precorrin-2 C20-methyltransferase (EC 2.1.1.130); cbiH (SPO2867): Cobalt-precorrin-3b C17-methyltransferase.
- cbtB-cbtA-Pden_2526. Element: GCTAAATGAAGGGGT... at -222 (score 119.1). Genes: cbtB (SPO2875): Putative cobalt transporter, subunit CbtB; cbtA (SPO2876): Predicted cobalt transporter CbtA; Pden_2526 (SPO2877): hypothetical protein.
- RSP_0787. Element: GCTACCGCTGGGTCG... at -251 (score 120.6). Genes: RSP_0787 (SPO3547): hypothetical protein.

Biological process: Cobalamin biosynthesis
Effector: Adenosylcobalamin
Regulator family: RF00174
Regulog: Cobalamin - Rhodobacterales
